A drug

[Properties]
  Formula: C33H38N4O6
  Exact mass: 586.2791
  Mol weight: 586.68

[Efficacy]
  Antineoplastic, Topoisomerase I inhibitor

[Targets]
  TOP1

[Metabolism]
  Enzyme: CES; CYP3A4, UGT1A1

[Class]
  Antineoplastic
  DG01529  Topoisomerase inhibitor
  DG01526  Topoisomerase I inhibitor
  Metabolizing enzyme substrate
  DG01633  CYP3A/CYP3A4 substrate
  DG02913  CYP3A4 substrate
  DG02970  CES substrate
  DG02924  UGT substrate
  DG03183  UGT1A1 substrate

This drug is Irinotecan (INN).
KEGG drug D08086
Also called: Biotecan (TN)

[Classification]
  Anatomical Therapeutic Chemical (ATC) classification > L ANTINEOPLASTIC AND IMMUNOMODULATING AGENTS > L01 ANTINEOPLASTIC AGENTS > L01C PLANT ALKALOIDS AND OTHER NATURAL PRODUCTS > L01CE Topoisomerase 1 (TOP1) inhibitors > L01CE02 Irinotecan
  Drug groups > Antineoplastic > DG01529  Topoisomerase inhibitor > DG01526  Topoisomerase I inhibitor > DG00726  Irinotecan
  Drug groups > Metabolizing enzyme substrate > DG01633  CYP3A/CYP3A4 substrate > DG02913  CYP3A4 substrate > DG00726  Irinotecan
  Drug groups > Metabolizing enzyme substrate > DG02970  CES substrate > DG00726  Irinotecan
  Drug groups > Metabolizing enzyme substrate > DG02924  UGT substrate > DG03183  UGT1A1 substrate > DG00726  Irinotecan
  Target-based classification of drugs > Enzymes > Isomerases (EC5) > DNA topoisomerase > TOP1
  Drug metabolizing enzymes and transporters [br08309.html] > Drug metabolizing enzymes
  Prodrugs [br08324.html]

[Comment]
  Camptothecin derivative
  Active form of prodrug: SN-38
  Same as: C16641
  ATC code: L01CE02
  Chemical structure group: DG00726
  Product (DG00726): D01061<JP/US>

[Cross-references]
  CAS: 97682-44-5
  PubChem: 96024776
  ChEBI: 80630
  PDB-CCD: CP0[PDBj]
  LigandBox: D08086
  J-GLOBAL: J261.801J
